Automatic matches of the figure's words to Homo sapiens gene names (unchecked): ELAVL2, CYLD, TNMD, MFT2, CDH1

Caption: Mechanisms of SPOC and COC.(A) In budding yeast, the spindle position checkpoint (SPOC) prevents exit from mitosis and cytokinesis if the mitotic spindle (green bar) fails to orient along the mother-daughter axis. The function of the SPOC is to keep the small GTPase Tem1 in the GDP-inactive state on the daughter-bound SPB. Tem1 activation is required to trigger the mitotic exit network (MEN) signaling cascade (a pathway that leads to inactivation of mitotic Cdk1). The most downstream SPOC component, Bub2 and Bfa1, form a GAP complex that keeps Tem1 inactive. If the spindle is misoriented, the mother cell enriched kinase Kin4 prevents the inactivation of the Bub2-Bfa1 GAP complex through the phosphorylation of Bfa1 at the SPBs. If the spindle is correctly aligned, Kin4 activity is inhibited, in part by the Lte1 protein (which is confined in the daughter cell body). Exclusion of Kin4 from the daughter cell compartment allows the inactivation of the Bub2-Bfa1 GAP complex by the polo-like kinase Cdc5, thereby facilitating mitotic exit (see text for details).(B) In Drosophila male GSCs, a surveillance mechanism (centrosome orientation checkpoint; COC) monitors correct centrosome orientation with respect to the hub cells. When the centrosomes (green dots) are misoriented (i.e. neither of the two centrosomes is located close to the hub-GSC junction), GSCs do not enter mitosis until the correct centrosome orientation is re-acquired. Cnn is a component of the centrosome (green dots), while E-cadherin is a component of the adherens junction (orange).
Paper: Fly meets yeast: Checking correct orientation of cell division. Gislene Pereira, et al. Trends Cell Biol. ;21(9):526-533. PMC3164393, F3
Pathway figure: Mechanisms of SPOC and COC.(A) In budding yeast, the spindle position checkpoint (SPOC) prevents exit from mitosis and cytokinesis if the mitotic spindle (green bar) fails to orient along the mother-daughter axis
